MNXR196016: R07472

Reaction: 6-deoxycathasterone = (22S,24R)-22-hydroxy-5alpha-ergostan-3-one
Not balanced or not checked.
Compounds:
- 6-deoxycathasterone (MNXM1371645; chebi:20714), C28H50O2, charge 0, SMILES CC(C)[C@H](C)C[C@H](O)[C@@H](C)[C@H]1CC[C@H]2[C@@H]3CC[C@H]4C[C@@H](O)CC[C@]4(C)[C@H]3CC[C@]12C
- (22S,24R)-22-hydroxy-5alpha-ergostan-3-one (MNXM730419; chebi:59411), C28H48O2, charge 0, SMILES CC(C)[C@H](C)C[C@H](O)[C@@H](C)[C@H]1CC[C@H]2[C@@H]3CC[C@H]4CC(=O)CC[C@]4(C)[C@H]3CC[C@]12C

The same reaction in each source database:
- ModelSEED rxn07304 (R07472): 2 H+ + 22alpha-Hydroxy-5alpha-campestan-3-one = 6-Deoxocathasterone
